A KEGG ortholog group

## Pathways
Apoptosis (map04210)
Apoptosis - fly (map04214)
Apoptosis - multiple species (map04215)
Parkinson disease (map05012)
Pathways of neurodegeneration - multiple diseases (map05022)

## Diseases
Parkinson disease (H00057)
3-Methylglutaconic aciduria (H00754)

## Functional classification
KEGG Orthology (KO) > Brite Hierarchies > Protein families: metabolism > Peptidases and inhibitors
KEGG Orthology (KO) > Brite Hierarchies > Protein families: genetic information processing > Chaperones and folding catalysts
Enzymes > 3. Hydrolases > 3.4  Acting on peptide bonds (peptidases) > 3.4.21  Serine endopeptidases > 3.4.21.108  HtrA2 peptidase
Peptidases and inhibitors > Serine peptidases > Family S1: chymotrypsin family
Chaperones and folding catalysts > Other chaperones and cochaperones > DegP / HtrA

The ortholog described above: HtrA serine peptidase 2
KEGG ortholog K08669
Symbol: HTRA2, PRSS25
EC: 3.4.21.108

## Genes in model organisms
Homo sapiens (human): HTRA2
Mus musculus (house mouse): Htra2
Drosophila melanogaster (fruit fly): HtrA2
Arabidopsis thaliana (thale cress): DEG14
Rattus norvegicus (rat): Htra2
Danio rerio (zebrafish): htra2-15, LOC141374974, LOC797799, LOC799006
Oryza sativa japonica (Japanese rice): 4350193

## References
Balakrishnan MP et al. THAP5 is a human cardiac-specific inhibitor of cell cycle that is cleaved by the proapoptotic Omi/HtrA2 protease during cell death. Am J Physiol Heart Circ Physiol 297:H643-53 (2009) doi:10.1152/ajpheart.00234.2009
Gray CW et al. Characterization of human HtrA2, a novel serine protease involved in the mammalian cellular stress response. Eur J Biochem 267:5699-710 (2000) doi:10.1046/j.1432-1327.2000.01589.x
